MNXR168707: reaction in the MetaNetX namespace

Reaction: N-hexanoyl-1-hexadecanoyl-2-(9Z,12Z-octadecadienoyl)-sn-glycero-3-phosphoethanolamine + H2O = N-hexanoyl ethanolamine + H(+) + 1-hexadecanoyl-2-(9Z,12Z-octadecadienoyl)-sn-glycero-3-phosphate
Mass and charge balanced.
Compounds:
- N-hexanoyl-1-hexadecanoyl-2-(9Z,12Z-octadecadienoyl)-sn-glycero-3-phosphoethanolamine (MNXM146805; chebi:85297), C45H83NO9P, charge -1, SMILES CCCCC/C=C\C/C=C\CCCCCCCC(=O)O[C@H](COC(=O)CCCCCCCCCCCCCCC)COP(=O)([O-])OCCNC(=O)CCCCC
- H2O (WATER; mnx:WATER), H2O, charge 0, SMILES [H]O[H]
- N-hexanoyl ethanolamine (MNXM147201; chebi:85303), C8H17NO2, charge 0, SMILES CCCCCC(=O)NCCO
- H(+) (MNXM1; mnx:PROTON), H, charge 1, SMILES [H+]
- 1-hexadecanoyl-2-(9Z,12Z-octadecadienoyl)-sn-glycero-3-phosphate (MNXM66477; chebi:72860), C37H67O8P, charge -2, SMILES CCCCC/C=C\C/C=C\CCCCCCCC(=O)O[C@H](COC(=O)CCCCCCCCCCCCCCC)COP(=O)([O-])[O-]

The same reaction in each source database:
- Rhea 45616: N-hexanoyl-1-hexadecanoyl-2-(9Z,12Z-octadecadienoyl)-sn-glycero-3-phosphoethanolamine + H2O = N-hexanoyl ethanolamine + 1-hexadecanoyl-2-(9Z,12Z-octadecadienoyl)-sn-glycero-3-phosphate + H(+)
